Ketone <=> Diketone
KEGG reaction R09469

Equation:
Ketone <=> Diketone

Compounds:
- Ketone (C01450, COR2)
- Diketone (C19630)

Pathways:
- Cutin, suberine and wax biosynthesis (map00073)
- Biosynthesis of secondary metabolites (map01110)

Comment:
- unclear reaction
